(gibberellin-20),2-oxoglutarate:oxygen oxidoreductase (3beta-hydroxylating)
KEGG reaction R06336

## Equation
Gibberellin A9 + 2-Oxoglutarate + Oxygen <=> Gibberellin A4 + Succinate + CO2

## Compounds
- Oxygen (C00007, O2)
- CO2 (C00011, CO2)
- 2-Oxoglutarate (C00026, C5H6O5)
- Succinate (C00042, C4H6O4)
- Gibberellin A9 (C11863, C19H24O4)
- Gibberellin A4 (C11864, C19H24O5)

## Substrate-product pairs
- Gibberellin A9 / Gibberellin A4 (RC01218)

## Pathways
- Diterpenoid biosynthesis (map00904)
- Metabolic pathways (map01100)
- Biosynthesis of secondary metabolites (map01110)

## Modules
- Gibberellin A4/A1 biosynthesis, plants, GA12/GA53 => GA4/GA1 (M00928)

## Enzymes
- gibberellin 3beta-dioxygenase (EC 1.14.11.15)

## Orthologs
- gibberellin 3beta-dioxygenase (GA3ox, K04124): Arabidopsis GA3OX1, GA3OX4, GA3OX2, GA3OX3

## Comment
- GA 3-oxidase(2-oxoglutarate dependent dioxygenase),GA3ox

## Cross-references
- RHEA: 68999
